Organism: Homo sapiens
Category: Drug Action

Compounds and other labels in the diagram
Ropinirole

Pathway: Ropinirole Drug Metabolism Action Pathway (PW144397)